Candidate Homo sapiens genes, from OCR of the figure and alias matching: DKK1, LRP5, LRP6, SMAD1, SMAD5, APC, CTNNB1, RUNX2

Caption: Schematic illustration of small molecule compounds inducing the osteogenic differentiation of mesenchymal stem cells. Small molecule compounds stimulate the bone morphogenetic protein signaling pathway and promote β-catenin accumulation. Then, β-catenin migrates to the nucleus and forms a β-catenin-T-cell factor/lymphoid enhancer-binding factor complex to initiate the transcription of genes associated with osteogenesis. GSK-3β: Glycogen synthase kinase 3 beta; APC: Adenomatosis polyposis coli; CK1-α: Casein kinase 1α; DSH: Disheveled; TCF/LEF: T-cell factor/lymphoid enhancer-binding factor; DKK1: Dickkopf 1; LRP5/6: Lipoprotein receptor-related proteins 5 or 6; BMP: Bone morphogenetic protein
Paper: Crosstalk between Wnt and bone morphogenetic protein signaling during osteogenic differentiation. Pakkath Narayanan Arya, et al. World J Stem Cells. 2024 Feb 26;16(2). PMC10915952, F2
Pathway figure: Small molecule compounds inducing the osteogenic differentiation of mesenchymal stem cells
